# Tryptophan metabolism, tryptophan => kynurenine => 2-aminomuconate
KEGG module M00038
Class: Pathway modules > Amino acid metabolism > Aromatic amino acid metabolism

[Reaction steps]
Step 1: L-Tryptophan => L-Formylkynurenine. L-Tryptophan + Oxygen <=> L-Formylkynurenine (R00678, EC 1.13.11.11, 1.13.11.52); catalysed by tryptophan 2,3-dioxygenase (TDO2, kynA, K00453), indoleamine 2,3-dioxygenase (IDO, INDO, K00463). Genes: human TDO2, IDO2, IDO1; budding yeast BNA2.
Step 2: L-Formylkynurenine => L-Kynurenine. L-Formylkynurenine + H2O <=> Formate + L-Kynurenine (R01959, EC 3.5.1.9); catalysed by arylformamidase (AFMID, K01432), arylformamidase (kynB, K07130), kynurenine formamidase (BNA7, K14263). Genes: human AFMID; budding yeast BNA7.
Step 3: L-Kynurenine => 3-Hydroxy-L-kynurenine. L-Kynurenine + Oxygen + NADPH + H+ <=> 3-Hydroxy-L-kynurenine + NADP+ + H2O (R01960, EC 1.14.13.9); catalysed by kynurenine 3-monooxygenase (KMO, BNA4, K00486). Genes: human KMO; budding yeast BNA4.
Step 4: 3-Hydroxy-L-kynurenine => 3-Hydroxyanthranilate. 3-Hydroxy-L-kynurenine + H2O <=> 3-Hydroxyanthranilate + L-Alanine (R02668, EC 3.7.1.3); catalysed by kynureninase (KYNU, kynU, K01556). Genes: human KYNU; budding yeast BNA5.
Step 5: 3-Hydroxyanthranilate => 2-Amino-3-carboxymuconate semialdehyde. 3-Hydroxyanthranilate + Oxygen <=> 2-Amino-3-carboxymuconate semialdehyde (R02665, EC 1.13.11.6); catalysed by 3-hydroxyanthranilate 3,4-dioxygenase (HAAO, K00452). Genes: human HAAO; budding yeast BNA1.
Step 6: 2-Amino-3-carboxymuconate semialdehyde => 2-Aminomuconate semialdehyde. 2-Amino-3-carboxymuconate semialdehyde <=> 2-Aminomuconate semialdehyde + CO2 (R04323, EC 4.1.1.45); catalysed by aminocarboxymuconate-semialdehyde decarboxylase (ACMSD, K03392). Genes: human ACMSD.
Step 7: 2-Aminomuconate semialdehyde => 2-Aminomuconate. 2-Aminomuconate semialdehyde + NAD+ + H2O <=> 2-Aminomuconate + H+ + NADH (R03889, EC 1.2.1.32); catalysed by aminomuconate-semialdehyde/2-hydroxymuconate-6-semialdehyde dehydrogenase (dmpC, xylG, K10217), aminomuconate-semialdehyde dehydrogenase (ALDH8A1, K23234). Genes: human ALDH8A1.

[Required orthologs, block by block]
Step 1: tryptophan 2,3-dioxygenase (TDO2, kynA, K00453) or indoleamine 2,3-dioxygenase (IDO, INDO, K00463)
Step 2: arylformamidase (AFMID, K01432) or kynurenine formamidase (BNA7, K14263) or arylformamidase (kynB, K07130)
Step 3: kynurenine 3-monooxygenase (KMO, BNA4, K00486)
Step 4: kynureninase (KYNU, kynU, K01556)
Step 5: 3-hydroxyanthranilate 3,4-dioxygenase (HAAO, K00452)
Step 6: aminocarboxymuconate-semialdehyde decarboxylase (ACMSD, K03392)
Step 7: aminomuconate-semialdehyde/2-hydroxymuconate-6-semialdehyde dehydrogenase (dmpC, xylG, K10217) or aminomuconate-semialdehyde dehydrogenase (ALDH8A1, K23234)

[Logical definition]
(K00453,K00463) (K01432,K14263,K07130) K00486 K01556 K00452 K03392 (K10217,K23234)

[Organisms with the complete set]
574 genomes: Animals 527, Bacteria 44, Fungi 3
Including Homo sapiens (human), Mus musculus (house mouse), Caenorhabditis elegans (nematode)

[Pathways]
Tryptophan metabolism (map00380)
Metabolic pathways (map01100)
